Diagrams of relationships of selected proposed interactions between signaling pathways that influence proliferation and differentiation
The C. elegans germ line: a model for stem cell biology. E. Jane Albert Hubbard. Dev Dyn. ;236(12):3343-3357. PMC2949268, Figure 3

Diagrams of relationships of selected proposed interactions between signaling pathways that influence proliferation and differentiation. A: simple relationship between GLP-1 activity and germ cell fate. B: Additional interactions downstream of the GLP-1/Notch signaling pathway. Protein families/orthologs are indicated in gray. See text for further explanation.

Candidate Caenorhabditis elegans genes, from OCR of the figure and alias matching: glp-1, atx-2, lag-1, nos-3, lag-2, gld-1, gld-2, gld-3
